Mechanism linking excess fatty acids to insulin resistance in skeletal muscle
Skeletal Muscle Mitochondrial Bioenergetics and Morphology in High Fat Diet Induced Obesity and Insulin Resistance: Focus on Dietary Fat Source. Rosalba Putti, et al. Front Physiol. 2015;6:426. PMC4719079, F1

Mechanism linking excess fatty acids to insulin resistance in skeletal muscle. (A): (1) Excess free fatty acids (FFAs) are esterified in AcylCoAs, substrates involved in both synthetic and oxidative pathways. In the synthetic pathway, they are either stored as Triacylglycerols (TG) in lipid droplets or accumulated in metabolites (DAGs, Ceramides) that act as signaling molecules and may interfere with normal cellular signaling. DAGs are associated with membrane translocation and activation of Protein kinase C theta (PKC-θ), increased IRS1 serine/threonine phosphorylation and decreased insulin-stimulated IRS1 tyrosine phosphorylation, whereas Ceramides impair insulin action by inhibiting protein kinase PKB/AKT (dark blue). In the oxidative pathway, AcylCoAs are imported into the mitochondria by carnitine palmitoyltransferase-1 (CPT-1) shuttle and degraded via β-oxidation (in purple). (2) Insulin signaling pathway impaired by excess FFA (in green). Among FFAs, saturated FAs (SFAs) stimulate the activation of several inflammatory pathways. (3) Receptor-mediated mechanisms, as those of Toll like receptors 2/4 (TLR 2/4), activate serine kinases inhibitor kappaB kinase (IKK) and c-JUN NH2-terminal kinase (JNK). The activation of PKCθ also contributes to IKK and JNK activation. Altogether, these kinases catalyze IRS1 serine phosphorylation and lead to a reduction of insulin-induced IRS1 tyrosine phosphorylation, impairing insulin action. Moreover, IKK/NFkB axis (4) triggers expression of inflammatory genes with cytokines production (e.g., Tumor necrosis factor, TNFα), which in turn activate intracellular pathways promoting insulin resistance development (in light blue). (5) SFAs enter the cellular membranes and incorporate into them reducing membrane fluidity and creating or expanding subdomains rich in cholesterol and sphingolipids (lipid raft). They induce clustering and activation of cytosolic cSRC. cSRC activity is required for JNK1 activation and inhibition of insulin signaling (in grey). (6) Endoplasmic reticulum stress (ER stress), induced by lipotoxicity, contributes to activate inflammatory pathways and impair insulin signaling. (B): Putative role of mitochondria in development of IR. Mitochondrial dysfunction in presence of excess FFAs leads to intramyocellular lipid accumulation due to impaired β-oxidation. Decreased mitochondrial mass, respiratory capacities and ATP synthesis have been found in obesity and diabetes. Alternatively, excess FFA within mitochondria in the absence of increased energy demand stimulates oxidative stress with high rates of ROS production and H2O2 emission and a shift to a more oxidized intracellular redox environment, ultimately leading to the development of IR.
